# Transferred to 1.14.14.104
EC 1.14.13.75
Class: Oxidoreductases > Acting on paired donors, with incorporation or reduction of molecular oxygen > With NADH or NADPH as one donor, and incorporation of one atom of oxygen into the other donor

Comment
Transferred entry: vinorine hydroxylase. Now EC 1.14.14.104, vinorine hydroxylase

History
EC 1.14.13.75 created 2002, deleted 2018
